A mathematical model (Homo sapiens)

Compartments: Fluid_phase (size 1) BTO:0000131

Species
- C3: initial 6; PR:000004900
- C3b: initial 0; PR:000004900; PR:000019178
- C3bB_closed: initial 0; PR:000019178; PR:000005374
- C3bB_open: initial 0; PR:000005374; PR:000019178
- C3bBb: initial 0; PR:000019308; PR:000019178; NCIT:C17123
- C3bBbH: initial 0; PR:000019308; PR:000005378; PR:000019178
- Bb: initial 0; PR:000005374; PR:000019308
- Factor_H: initial 3; PR:000005378
- Factor_B: initial 2; PR:000005374
- C3bH: initial 0; PR:000005378; PR:000019178
- Factor_I: initial 0.4; NCIT:C17123; PR:000005384
- iC3b: initial 0; PR:000019178
- Factor_D: initial 0.08; PR:000005376; NCIT:C17123

Reactions
1. C3_hydrolysis: C3 => C3b
   modifier: C3bBb (raises the rate)
   rate = Fluid_phase * Rate_Law_for_C3_hydrolysis(k1, C3, k2, C3bBb, k3)
   GO:0002020
2. C3bB_formation: C3b + Factor_B <=> C3bB_closed
   rate = Fluid_phase * (k4 * C3b * Factor_B - k5 * C3bB_closed)
   GO:0005488
3. C3bB_conformational_change: C3bB_closed <=> C3bB_open
   rate = Fluid_phase * (k9 * C3bB_closed - k10 * C3bB_open)
4. C3_convertase_formation: C3bB_open => C3bBb
   modifier: Factor_D (raises the rate)
   rate = Fluid_phase * Rate_Law_for_C3_convertase_formation(k7, Factor_D, C3bB_open, k8)
   GO:0002020
5. Factor_H_binding_C3_convertase: C3bBb + Factor_H <=> C3bBbH
   rate = Fluid_phase * (k25 * C3bBb * Factor_H - k16 * C3bBbH)
   GO:0005488
6. Factor_H_induced_ C3_convertase_decay: C3bBbH => C3b + Bb + Factor_H
   rate = Fluid_phase * k21 * C3bBbH
   GO:0045957
7. C3_convertase_decay: C3bBb => C3b + Bb
   rate = Fluid_phase * k6 * C3bBb
8. Factor_H_binding_C3b: C3b + Factor_H <=> C3bH
   rate = Fluid_phase * (k15 * C3b * Factor_H - k16 * C3bH)
   GO:0005488
9. C3b_inactivation: C3bH => iC3b + Factor_H
   modifier: Factor_I (raises the rate)
   rate = Fluid_phase * Rate_Law_for_C3b_inactivation(k19, C3bH, Factor_I, k20)
   GO:0045957, GO:0002020
10. C3_synthesis: (nothing) => C3
   rate = Fluid_phase * Constant_flux__irreversible(ks1)
11. C3_degradation: C3 => (nothing)
   rate = Fluid_phase * d1 * C3
12. Factor_B_synthesis: (nothing) => Factor_B
   rate = Fluid_phase * Constant_flux__irreversible(ks2)
13. Factor_B_degradation: Factor_B => (nothing)
   rate = Fluid_phase * d2 * Factor_B
14. Factor_H_synthesis: (nothing) => Factor_H
   rate = Fluid_phase * Constant_flux__irreversible(ks3)
15. Factor_H_degradation: Factor_H => (nothing)
   rate = Fluid_phase * d3 * Factor_H

Functions
- Constant_flux__irreversible(v) = v
- Rate_Law_for_C3b_inactivation(k19, C3bH, FI, k20) = k19 * C3bH * FI / (k20 + C3bH)
- Rate_Law_for_C3_hydrolysis(k1, C3, k2, C3bBb, k3) = k1 * C3 + k2 * C3bBb * C3 / (k3 + C3)
- Rate_Law_for_C3_convertase_formation(k7, FD, C3bB_open, k8) = k7 * FD * C3bB_open / (k8 + C3bB_open)

Parameters
k1 = 0.0001 1/min; k2 = 107 1/min; k3 = 5.86 umol; k4 = 0.816 1/(umol*min); k5 = 6.9 1/min; k6 = 0.46 1/min; k7 = 130 1/min; k8 = 0.72 umol; k9 = 0.33 1/min; k10 = 0.1068 1/min; k15 = 312 1/(umol*min); k16 = 195 1/min
k19 = 78 1/min; k20 = 0.25 umol; k21 = 0.832 1/min; k25 = 312 1/(umol*min); ks1 = 0.00316 umol/min; ks2 = 0.000789 umol/min; d1 = 0.000392 1/min; d2 = 0.000333 1/min; ks3 = 0.00067 umol/min; d3 = 0.00022 1/min

This is Bakshi2020 - Minimal model of alternative pathway of complement system (BioModels BIOMD0000001017).

Organism: Homo sapiens
Publication: PMID 32062771
Annotated as: PW:0000505, GO:0045087, GO:0030451

This model is based on the publication: "Mathematical Modelling of Alternative Pathway of Complement System". Suruchi Bakshi, Fraser Cunningham, Eva-Maria Nichols, Marta Biedzka-Sarek, Jessica Neisen, Sebastien Petit-Frere, Christina Bessant, Loveleena Bansal, Lambertus A Peletier, Stefano Zamuner, Piet H van der Graaf DOI: 10.1007/s11538-020-00708-z
Comment: This model is based on the truncated minimal model equations (Eq. B.1) from the manuscript, which simulate depletion of factor H.
Abstract: The complement system (CS) is an integral part of innate immunity and can be activated via three different pathways. The alternative pathway (AP) has a central role in the function of the CS. The AP of complement system is implicated in several human disease pathologies. In the absence of triggers, the AP exists in a time-invariant resting state (physiological steady state). It is capable of rapid, potent and transient activation response upon challenge with a trigger. Previous models of AP have focused on the activation response. In order to understand the molecular machinery necessary for AP activation and regulation of a physiological steady state, we built parsimonious AP models using experimentally supported kinetic parameters. The models further allowed us to test quantitative roles played by negative and positive regulators of the pathway in order to test hypotheses regarding their mechanisms of action, thus providing more insight into the complex regulation of AP.